ADP-L-glycero-beta-D-manno-heptose biosynthesis in Pseudomonas putida (strain ATCC 47054 / DSM 6125 / CFBP 8728 / NCIMB 11950 / KT2440)

Class: Nucleotide-sugar biosynthesis

Sub-pathway: ADP-L-glycero-beta-D-manno-heptose from D-glycero-beta-D-manno-heptose 7-phosphate
Step 1 of 4: Bifunctional protein HldE, gene hldE (PP_4934), UniProt Q88D93, EC 2.7.1.167, 2.7.7.70
  D-glycero-beta-D-manno-heptose 7-phosphate + ATP = D-glycero-beta-D-manno-heptose 1,7-bisphosphate + ADP + H(+) [RHEA:27473]
  D-glycero-beta-D-manno-heptose 1-phosphate + ATP + H(+) = ADP-D-glycero-beta-D-manno-heptose + diphosphate [RHEA:27465]
  Evidence for the pathway: by sequence model
Step 2 of 4: D-glycero-beta-D-manno-heptose-1,7-bisphosphate 7-phosphatase, gene gmhB (PP_0059), UniProt Q88RS0, EC 3.1.3.82
  D-glycero-beta-D-manno-heptose 1,7-bisphosphate + H2O = D-glycero-beta-D-manno-heptose 1-phosphate + phosphate [RHEA:28518] PMID:25848029
  Cofactors: Mg(2+), Zn(2+)
  Location: Cytoplasm
  Evidence for the pathway: curator inference (PMID:25848029)
Step 3 of 4: Bifunctional protein HldE, gene hldE (PP_4934), UniProt Q88D93, EC 2.7.1.167, 2.7.7.70
  D-glycero-beta-D-manno-heptose 7-phosphate + ATP = D-glycero-beta-D-manno-heptose 1,7-bisphosphate + ADP + H(+) [RHEA:27473]
  D-glycero-beta-D-manno-heptose 1-phosphate + ATP + H(+) = ADP-D-glycero-beta-D-manno-heptose + diphosphate [RHEA:27465]
  Function: Catalyzes the phosphorylation of D-glycero-D-manno-heptose 7-phosphate at the C-1 position to selectively form D-glycero-beta-D-manno-heptose-1,7-bisphosphate.
  Function: Catalyzes the ADP transfer from ATP to D-glycero-beta-D-manno-heptose 1-phosphate, yielding ADP-D-glycero-beta-D-manno-heptose.
  Evidence for the pathway: by sequence model
